D-glycero-D-manno-heptose 7-phosphate biosynthesis in Coxiella burnetii (strain RSA 331 / Henzerling II)

Class: Carbohydrate biosynthesis

Sub-pathway: D-glycero-alpha-D-manno-heptose 7-phosphate and D-glycero-beta-D-manno-heptose 7-phosphate from sedoheptulose 7-phosphate
Step 1 of 1: Phosphoheptose isomerase, gene gmhA (COXBURSA331_A1935), UniProt A9NAA5, EC 5.3.1.28
  2 D-sedoheptulose 7-phosphate = D-glycero-alpha-D-manno-heptose 7-phosphate + D-glycero-beta-D-manno-heptose 7-phosphate [RHEA:27489]
  Cofactors: Zn(2+)
  Location: Cytoplasm
  Evidence for the pathway: by sequence model
